Reaction: acetyl-CoA (MNXM1104266) + an acyl-CoA (MNXM729253) = a 3-oxoacyl-CoA (MNXM1105945) + CoA (MNXM727276)
Not balanced or not checked.
Compounds:
- acetyl-CoA (MNXM1104266; chebi:57288), C23H34N7O17P3S, charge -4, SMILES CC(=O)SCCNC(=O)CCNC(=O)[C@H](O)C(C)(C)COP(=O)([O-])OP(=O)([O-])OC[C@H]1O[C@@H](N2C=NC3=C2N=CN=C3N)[C@H](O)[C@@H]1OP(=O)([O-])[O-]
- an acyl-CoA (MNXM729253; metacycM:ACYL-COA), C22H31N7O17P3S*, charge -4, SMILES [*]C(=O)SCCNC(=O)CCNC(=O)[C@H](O)C(C)(C)COP(=O)([O-])OP(=O)([O-])OC[C@H]1O[C@@H](N2C=NC3=C2N=CN=C3N)[C@H](O)[C@@H]1OP(=O)([O-])[O-]
- a 3-oxoacyl-CoA (MNXM1105945; metacycM:3-Oxoacyl-CoAs), C24H33N7O18P3S*, charge -4, SMILES [*]C(=O)CC(=O)SCCNC(=O)CCNC(=O)[C@H](O)C(C)(C)COP(=O)([O-])OP(=O)([O-])OC[C@H]1O[C@@H](N2C=NC3=C2N=CN=C3N)[C@H](O)[C@@H]1OP(=O)([O-])[O-]
- CoA (MNXM727276; chebi:57287), C21H32N7O16P3S, charge -4, SMILES CC(C)(COP(=O)([O-])OP(=O)([O-])OC[C@H]1O[C@@H](N2C=NC3=C2N=CN=C3N)[C@H](O)[C@@H]1OP(=O)([O-])[O-])[C@@H](O)C(=O)NCCC(=O)NCCS

The same reaction in each source database:
- MetaCyc: an acyl-CoA + acetyl-CoA <=> a 3-oxoacyl-CoA + coenzyme A

Names: acetyl-CoA C-acyltransferase
EC numbers: 2.3.1.16 (acetyl-CoA C-acyltransferase)
Source identifiers: MetaCyc RXN-20153
MetaNetX MNXR164621
